Automatic matches of the figure's words to Homo sapiens gene names (unchecked): TRIM31, FHL2, SNAI2

Caption: Summary of the mechanism by which Snai2 may impair Wnt/β-catenin pathway activity by transcriptionally inhibiting TRIM31
Paper: TRIM31 acts as an intermediate molecule in the process by which Snai2 impairs the proliferation of cervical cancer cells. Nan Cui, et al. Front Oncol. 2025;15(NA). PMC12411157, F5
Pathway figure: TRIM31 acts as an intermediate molecule in the process by which Snai2 impairs the proliferation of cervical cancer cells
